Innate immune responses
Understanding Sex Differences in Autoimmune Diseases: Immunologic Mechanisms. Yu Rin Kim, et al. Int J Mol Sci. 2025 Aug;26(15). PMC12346812, F2

Innate immune responses. (a) Innate immunity involves epithelial and physiological barriers, complement activation, and recruitment of innate immune cells. TLRs initiate phagocytosis and stimulate the production of interferons (IFNs), interleukins (ILs), and other cytokines and chemokines, facilitating antigen presentation through the generation of antigen-presenting cells (APCs). (b) Innate immune responses triggered by pathogen-associated molecular patterns (PAMPs) or damage-associated molecular patterns (DAMPs) initiate inflammation, primarily via surface TLR-mediated signaling through the Myddosome complex (MyD88 and IRAKs), leading to the activation of transforming growth factor-β-activated kinase 1 (TAK1), NF-κB, MAPK, and interferon regulatory factor (IRF) pathways. These cascades promote the nuclear translocation of NF-κB, AP-1, and IRF3/5, driving proinflammatory cytokine expression. Endosomal TLR7-9 and TLR4 also activate IRF5 via the SLC15A4-associated adaptor TASL, enhancing type I interferon (IFN-I) production. These cytokines further amplify inflammation by activating downstream Janus kinase-signal transducers and the activator of transcription (JAK-STAT), NF-κB, and MAPK-AP-1 signaling pathways through their respective receptors. All other abbreviations are defined in the main text and listed at the end of the manuscripts. All one-way arrows indicate activation and forward progression along the pathway, while bi-directional arrows represent interactions between components

Possible Homo sapiens genes, matched automatically to the figure's text: TAM, MYD88, TIRAP, TRAF6, APCS, IRF3, SLC15A4, TASL, IRF5, IFNR
